fructuronate reductase
KEGG ortholog K00040
Symbol: uxuB
EC: 1.1.1.57

[Reactions catalysed]
- D-Mannonate + NAD+ <=> D-Fructuronate + NADH + H+ (R02454)

[Pathways]
- Pentose and glucuronate interconversions (map00040)
- Metabolic pathways (map01100)
- Microbial metabolism in diverse environments (map01120)

[Modules]
- Glucuronate degradation, glucuronate => pyruvate + glyceraldehyde-3P (M00061)

[Functional classification]
- Enzymes > 1. Oxidoreductases > 1.1  Acting on the CH-OH group of donors > 1.1.1  With NAD+ or NADP+ as acceptor > 1.1.1.57  fructuronate reductase

[Genes in model organisms]
- Escherichia coli K-12 MG1655: ydfI, uxuB

[Cross-references]
- COG: COG0246
- GO: 0008866

[References]
- Blanco C et al. The regulatory region of the uxuAB operon in Escherichia coli K12. Mol Gen Genet 202:112-9 (1986) PMID:3083215
